Relations of Homo sapiens PLA2G7 in Recon X, through Pathway Commons
The pairs below are inferred automatically from reactions and complexes. Any citations are for those, not for the pair itself.

PLA2G7 catalyses a step that precedes the step catalysed by SLC7A9 [PMID 8675689, 12739169].
PLA2G7 controls consumption of 2-acetyl-1-alkyl-sn-glycero-3-phosphocholine [PMID 8675689].
PLA2G7 controls production of 1-alkyl-sn-glycero-3-phosphocholine [PMID 8675689]; acetate [PMID 8675689].